A KEGG reference pathway (all organisms)

Interactions and regulation:
* Key: -> activation, -| inhibition, => induced expression, =| repressed expression, --- binding, -+- dissociation, ..> indirect effect, -/- lost interaction, ... state change.
* AOS -| EGFR
* EGFR -> GRB2
* RHO ..> EGFR
* SOS --- GRB2
* KRAS --- GRB2
* KRAS -> BRAF
* BRAF phosphorylates MAP2K1
* MAP2K1 phosphorylates ERK
* ERK phosphorylates ETS1
* ERK -| ETV6_7; CF2
* ETS1 -| BR-C
* BRU =| GRK
* GRK ... GRK
* GRK -> EGFR
* the complex of SPIR + FMN2 -> K10
* K10 ..> SQD
* CPEB => GRK

Orthologs on the map:
* spire (SPIR, K02098): human SPIRE1, SPIRE2
* protein giant-lens (argos) (AOS, K02104)
* aubergine (AUB, PIWI, K02156): human PIWIL4, PIWIL3, PIWIL2, PIWIL1
* broad-complex core protein (BR-C, K02174)
* beta-1,3-galactosyltransferase / beta-1,3-N-acetylglucosaminyltransferase (BRN, K02175) [EC 2.4.1.62, 2.4.1.-]
* bruno (BRU, K02177)
* formin 2 (FMN2, K02184): human FMN2
* chorion factor 2 (CF2, K02215)
* beta-1,4-mannosyltransferase (EGH, K02359) [EC 2.4.1.-]
* a component of the cytoplasm (encore) (ENC, K02360)
* protein gruken (GRK, K02447)
* DNA binding protein (fs(1)K10, female sterile(1)K10) (K10, K02524)
* Notch 1 (NOTCH1, K02599): human NOTCH1, NOTCH2, NOTCH3, NOTCH4
* cytoplasmic polyadenylation element-binding protein (CPEB, ORB, K02602): human CPEB2, CPEB3, CPEB1, CPEB4
* C-ets-1 (ETS1, pnt, K02678): human ETS1, ETS2
* son of sevenless (SOS, K03099): human SOS1, SOS2; budding yeast CDC25
* squid (SQD, K03102)
* ETS translocation variant 6/7 (ETV6_7, yan, K03211): human ETV6, ETV7
* epidermal growth factor receptor (EGFR, ERBB1, K04361) [EC 2.7.10.1]: human EGFR
* growth factor receptor-bound protein 2 (GRB2, K04364): human GRB2
* B-Raf proto-oncogene serine/threonine-protein kinase (BRAF, K04365) [EC 2.7.11.1]: human BRAF
* mitogen-activated protein kinase kinase 1 (MAP2K1, MEK1, K04368) [EC 2.7.12.2]: human MAP2K1
* mitogen-activated protein kinase 1/3 (ERK, MAPK1_3, K04371) [EC 2.7.11.24]: human MAPK1, MAPK3; budding yeast FUS3, KSS1
* GTPase KRas (KRAS, KRAS2, K07827): human KRAS; budding yeast RAS2, RAS1
* Notch 2 (NOTCH2, K20994): human NOTCH2
* Notch 3 (NOTCH3, K20995): human NOTCH3
* Notch 4 (NOTCH4, K20996): human NOTCH4
* rhomboid (RHO, K23461) [EC 3.4.21.105]

Name of this pathway: Dorso-ventral axis formation
KEGG reference pathway map04320
Class: Organismal Systems > Development and regeneration
